Organism: Prochlorococcus marinus (strain MIT 9303)

Member: Cobyric acid synthase, gene cobQ (P9303_08361), UniProt A2C7X7
  Function: Catalyzes amidations at positions B, D, E, and G on adenosylcobyrinic A,C-diamide. NH(2) groups are provided by glutamine, and one molecule of ATP is hydrogenolyzed for each amidation.
  Evidence for the pathway: by sequence model

Sub-pathway: cob(II)yrinate a,c-diamide from sirohydrochlorin (anaerobic route)
Step 6 of 10: Cobalt-precorrin-5B C(1)-methyltransferase, gene cbiD (P9303_00441), UniProt A2C5P1, EC 2.1.1.195
  Co-precorrin-5B + S-adenosyl-L-methionine = Co-precorrin-6A + S-adenosyl-L-homocysteine [RHEA:26285]
  Evidence for the pathway: by sequence model

Sub-pathway: adenosylcobalamin from cob(II)yrinate a,c-diamide
Step 7 of 7: Adenosylcobinamide-GDP ribazoletransferase, gene cobS (P9303_24891), UniProt A2CCL0, EC 2.7.8.26
  alpha-ribazole + adenosylcob(III)inamide-GDP = adenosylcob(III)alamin + GMP + H(+) [RHEA:16049]
  alpha-ribazole 5'-phosphate + adenosylcob(III)inamide-GDP = adenosylcob(III)alamin 5'-phosphate + GMP + H(+) [RHEA:23560]
  Cofactors: Mg(2+)
  Location: Cell inner membrane; Multi-pass membrane protein
  Function: Joins adenosylcobinamide-GDP and alpha-ribazole to generate adenosylcobalamin (Ado-cobalamin). Also synthesizes adenosylcobalamin 5'-phosphate from adenosylcobinamide-GDP and alpha-ribazole 5'-phosphate.
  Evidence for the pathway: by sequence model

Pathway: adenosylcobalamin biosynthesis (cofactor biosynthesis) in Prochlorococcus marinus (strain MIT 9303).
